MNXR106553: 3-cyano-L-alanine aminohydrolase

Reaction: 3-cyano-L-alanine + 2 H2O = L-aspartate + NH4(+)
Mass and charge balanced.
Compounds:
- 3-cyano-L-alanine (MNXM1105116; chebi:77860), C4H6N2O2, charge 0, SMILES N#CC[C@H]([NH3+])C(=O)[O-]
- H2O (WATER; mnx:WATER), H2O, charge 0, SMILES [H]O[H]
- L-aspartate (MNXM1364497; chebi:29991), C4H6NO4, charge -1, SMILES [NH3+][C@@H](CC(=O)[O-])C(=O)[O-]
- NH4(+) (MNXM729302; chebi:28938), H4N, charge 1, SMILES [H][N+]([H])([H])[H]
EC numbers: 3.5.5.4 (cyanoalanine nitrilase)

The same reaction in each source database:
- KEGG R00486 (3-cyano-L-alanine aminohydrolase): 3-Cyano-L-alanine + 2 H2O <=> L-Aspartate + Ammonia
- MetaCyc 3.5.5.4-RXN: H+ + 2 H2O + 3-cyano-L-alanine => ammonium + L-aspartate
- Rhea 11188: 3-cyano-L-alanine + 2 H2O = L-aspartate + NH4(+)
- SABIO-RK 918: 2 H2O + 3-Cyano-L-alanine = L-Aspartate + NH3
- ModelSEED rxn00343 (3-Cyano-L-alanine aminohydrolase; 3-cyano-L-alanine aminohydrolase; R00486; beta-cyanoalanine nitrilase; cyanoalanine nitrilase): 2 H2O + L-3-Cyanoalanine = NH3 + L-Aspartate
- ModelSEED rxn45196: 2 H2O + L-3-Cyanoalanine = L-Aspartate + NH4+
